Proposed signaling pathway of EGb 761-induced neuroprotection and neurogenesis
Heme oxygenase 1 mediated neurogenesis is enhanced by Ginkgo biloba (EGb 761®) after permanent ischemic stroke in mice. Shadia E. Nada, et al. Mol Neurobiol. ;49(2):945-956. PMC3954901, F6

Proposed signaling pathway of EGb 761-induced neuroprotection and neurogenesis. We postulate that putative neuroprotective mechanism of EGb 761 is mediated through; 1). The first sub-mechanism is EGb 761 activates HO1 pathway and HO-1 cleaves heme to form biliverdin and CO. Biliverdin is subsequently converted to bilirubin by biliverdin reductase, an antioxidant CO has the ability to bind to the iron atom of the heme moiety associated with soluble guanylyl cyclase, thereby activating the enzyme and increasing intracellular cyclic guanosine monophosphate (cGMP) production. cGMP can regulate axon branching by converting SEMA3A from chemorepulsion to the chemoattraction and also by inhibiting glycogen synthase kinase 3 (GSK-3). GSK-3 inhibition increases the activity of CRMP-2, which leads to cell survival and cell neuroplasticity. 2). The second sub-mechanism is EGb 761 activates VEGF which activates eNOS leading to elevated NO levels that mediates the conversion of SEMA3A from chemorepulsion to chemoattraction and ultimately to angiogenesis. 3). The third sub-mechanism is through the elevation of Wnt protein which leads to the activation of Wnt/β-Catenin pathway subsequently displacing GSK-3 from the complex which leads to the neurogenesis.Activation (➝), inhibition (⊣), mutual activation (↔).

Automatic matches of the figure's words to Homo sapiens gene names (unchecked): VEGFA, VEGFB, VEGFC, VEGFD, PGF, HMOX1, WNT1, WNT2, WNT2B, WNT3, WNT3A, WNT4, WNT6, WNT7A, WNT7B, WNT8A, WNT8B, WNT9A, WNT9B, WNT10A, WNT10B, WNT11, WNT16, WNT5A, WNT5B, NOS3, ENO4, CTNNB1, GSK3A, GSK3B, SEMA3B, DPYSL2
